Pathway: malonyl-CoA biosynthesis
Organism: Burkholderia cenocepacia (strain ATCC BAA-245 / DSM 16553 / LMG 16656 / NCTC 13227 / J2315 / CF5610) (Burkholderia cepacia (strain J2315))

Class: Lipid metabolism

Sub-pathway: malonyl-CoA from acetyl-CoA
Step 1 of 1: Acetyl-coenzyme A carboxylase carboxyl transferase subunit alpha, gene accA (BceJ2315_21120), UniProt B4ED71, EC 2.1.3.15
  N(6)-carboxybiotinyl-L-lysyl-[protein] + acetyl-CoA = N(6)-biotinyl-L-lysyl-[protein] + malonyl-CoA [RHEA:54728]
  Location: Cytoplasm
  Function: Component of the acetyl coenzyme A carboxylase (ACC) complex. First, biotin carboxylase catalyzes the carboxylation of biotin on its carrier protein (BCCP) and then the CO(2) group is transferred by the carboxyltransferase to acetyl-CoA to form malonyl-CoA.
  Evidence for the pathway: by sequence model
Step 1 of 1: Acetyl-coenzyme A carboxylase carboxyl transferase subunit beta, gene accD (BceJ2315_44500), UniProt B4EFK3, EC 2.1.3.15
  N(6)-carboxybiotinyl-L-lysyl-[protein] + acetyl-CoA = N(6)-biotinyl-L-lysyl-[protein] + malonyl-CoA [RHEA:54728]
  Cofactors: Zn(2+)
  Location: Cytoplasm
  Function: Component of the acetyl coenzyme A carboxylase (ACC) complex. Biotin carboxylase (BC) catalyzes the carboxylation of biotin on its carrier protein (BCCP) and then the CO(2) group is transferred by the transcarboxylase to acetyl-CoA to form malonyl-CoA.
  Evidence for the pathway: by sequence model
